EC 2.1.2.5: glutamate formimidoyltransferase

Reaction catalysed:
- 5-formimidoyltetrahydrofolate + L-glutamate = N-formimidoyl-L-glutamate + (6S)-5,6,7,8-tetrahydrofolate
Other names: formiminoglutamic acid transferase; formiminoglutamic formiminotransferase; glutamate formiminotransferase; glutamate formyltransferase
Comments:
- The enzymes also catalyzes formyl transfer from 5-formyltetrahydrofolate to L-glutamate.
- In eukaryotes, it occurs as a bifunctional enzyme that also has formimidoyltetrahydrofolate cyclodeaminase (EC 4.3.1.4) activity.
- Formerly EC 2.1.2.6.
Class: Transferases (EC 2.-.-.-) > Transferring one-carbon groups (EC 2.1.-.-) > Hydroxymethyl-, formyl- and related transferases (EC 2.1.2.-)
Rhea reactions: 5-formimidoyltetrahydrofolate + L-glutamate = N-formimidoyl-L-glutamate + (6S)-5,6,7,8-tetrahydrofolate (RHEA:15097); (6S)-5-formyl-5,6,7,8-tetrahydrofolate + L-glutamate = N-formyl-L-glutamate + (6S)-5,6,7,8-tetrahydrofolate + H(+) (RHEA:23240)
Pathways recorded on its proteins:
- Amino-acid degradation; L-histidine degradation into L-glutamate; L-glutamate from N-formimidoyl-L-glutamate (transferase route) (9)
- One-carbon metabolism; tetrahydrofolate interconversion (5)

Swiss-Prot proteins (10 in 10 organisms):
- Arabidopsis thaliana (Mouse-ear cress): FTCD-L (Q9SKT4)
- Dictyostelium discoideum (Social amoeba): ftcd (Q54JL3)
- Gallus gallus (Chicken): FTCD (Q9YH58)
- Homo sapiens (Human): FTCD (O95954)
- Mus musculus (Mouse): Ftcd (Q91XD4)
- Picrophilus torridus (strain ATCC 700027 / DSM 9790 / JCM 10055 / NBRC 100828 / KAW 2/3): PTO1242 (Q6KZM5)
- Rattus norvegicus (Rat): Ftcd (O88618)
- Streptococcus pyogenes serotype M1: M5005_Spy1772 (Q99XR4)
- Sus scrofa (Pig): FTCD (P53603)
- Thermoplasma acidophilum (strain ATCC 25905 / DSM 1728 / JCM 9062 / NBRC 15155 / AMRC-C165): Ta1476 (Q9HI69)
